MNXR194786: molybdenum cofactor guanylyltransferase

Reaction: GTP (MNXM1103553) + N-MobA-C-MocA (MNXM1137202) = Enzyme-ligand complex (MNXM162296)
Not balanced or not checked.
EC numbers: 2.7.7.77 (molybdenum cofactor guanylyltransferase)

The same reaction in each source database:
- SABIO-RK 15326: GTP + N-MobA-C-MocA = Enzyme-ligand complex
